A biochemical reaction

[Equation]
2,6-Dihydroxypseudooxynicotine + H2O <=> 2,6-Dihydroxypyridine + 4-Methylaminobutyrate

[Compounds]
H2O (C00001, H2O)
2,6-Dihydroxypyridine (C03056, C5H5NO2)
2,6-Dihydroxypseudooxynicotine (C15986, C10H14N2O3)
4-Methylaminobutyrate (C15987, C5H11NO2)

[Substrate-product pairs]
2,6-Dihydroxypseudooxynicotine / 4-Methylaminobutyrate (RC00800)
2,6-Dihydroxypyridine / 2,6-Dihydroxypseudooxynicotine (RC01921)

[Pathways]
Nicotinate and nicotinamide metabolism (map00760)
Metabolic pathways (map01100)
Microbial metabolism in diverse environments (map01120)

[Modules]
Nicotine degradation, pyridine pathway, nicotine => 2,6-dihydroxypyridine/succinate semialdehyde (M00810)

This reaction is 2,6-dihydroxypseudooxynicotine hydrolase.
KEGG reaction R07515

[Enzymes]
2,6-dihydroxypseudooxynicotine hydrolase (EC 3.7.1.19)

[Orthologs]
2,6-dihydroxypseudooxynicotine hydrolase (dhponh, K19188)

[Cross-references]
RHEA: 34170
